N-acetylglutaminylglutamine amide biosynthesis (MetaCyc pathway; reactions matched in BKMS-react)

- no enzyme assigned: L-glutamine + acetyl-CoA = N-acetyl-L-glutaminyl-L-glutamine + coenzyme A + H2O + H+
   note: The complete reaction equation is not known |CITS: [20571117]|.; natural substrates
   ids: MetaCyc RXN-13455
- no enzyme assigned: N-acetyl-L-glutaminyl-L-glutamine + L-glutamine = N-acetyl-L-glutaminyl-L-glutamine amide + L-glutamate
   note: natural substrates
   ids: MetaCyc RXN-13456
Gene names in square brackets are Swiss-Prot proteins with that EC number.